MNXR183614: acyl-CoA 11-(Z)-desaturase

Reaction: tetradecanoyl-CoA (MNXM1104283) + 2 FERROCYTOCHROME-B5 (MNXM726613) + O2 (MNXM735438) = cis-tetradec-11-enoyl-CoA (MNXM2355) + 2 FERRICYTOCHROME-B5 (MNXM726595) + 2 H2O (WATER)
Not balanced or not checked.
EC numbers: 1.14.19.5 (acyl-CoA 11-(Z)-desaturase)

The same reaction in each source database:
- ModelSEED rxn40685: O2 + 2 H+ + Myristoyl-CoA + 2 FERROCYTOCHROME-B5 = 2 H2O + (11Z)-Tetradecenoyl-CoA + 2 FERRICYTOCHROME-B5
